Schema summarizing the protective effects of duodenal jejunal bypass surgery on hypothalamic cell injury induced by diabetes
Duodenal-jejunal bypass improves hypothalamic oxidative stress and inflammation in diabetic rats via glucagon-like peptide 1-mediated Nrf2/HO-1 signaling. Huai-Jie Wang, et al. World J Diabetes. 2024 Feb 15;15(2). PMC10921169, F8

A schema summarizing the protective effects of duodenal jejunal bypass surgery on hypothalamic cell injury induced by diabetes. Duodenal jejunal bypass (DJB) surgery significantly reduces hypothalamic oxidative stress injury and inflammation in type 2 diabetes mellitus rats by a mechanism depending on glucagon-like peptide 1 (GLP-1)-mediated activation of Nrf2/HO-1 signaling pathway. DJB therapy effectively inhibits hypothalamic oxidative stress and inflammatory damage caused by diabetes by GlP-1-mediated activation of Nrf2/HO-1 to inhibit oxidative stress damage in the hypothalamus. In addition, DJB inhibits inflammation by upregulating Nrf2 expression, activating the Nrf2/HO-1 axis, and inhibiting the NF-κB pathway. T2DM: Type 2 diabetes mellitus; DJB: Duodenal jejunal bypass; GLP-1: Glucagon-like peptide 1; GLP-1R: Glucagon-like peptide 1 receptor; IL: Interleukin

Text mining of the figure suggests these Homo sapiens genes: GLP1R, GCG, ZGLP1, HMOX1, GABPA, NFE2L2, NFKB1, IL6, IL1A, IL1B, BCL2
